DLEU1 (deleted in lymphocytic leukemia 1 (non-protein coding))
Signalling relations curated in SPIKE. Organism: Homo sapiens.

- Interacts with: ABCF3 (IP) [PMID 16169070]; UBR1 (IP) [PMID 16169070]; PSMA1 (IP) [PMID 16169070, 16713569]; SETDB1 (IP) [PMID 16169070]; MED31 (IP) [PMID 16169070]; ABCD4 (IP) [PMID 16169070]; KAT5 (IP) [PMID 16169070]; UTP14A (IP) [PMID 16169070]; TLE1 (IP) [PMID 16169070]; CCDC90B (Y2H) [PMID 16169070]; GDF9 (IP) [PMID 16169070]; TP53 (IP) [PMID 16169070, 16713569]; COPS6 (IP) [PMID 16169070]; CEP126 (Y2H) [PMID 16169070]; TUBB4B (Y2H) [PMID 16169070]; ARL8B (IP) [PMID 16169070]; SHMT1 (IP) [PMID 16169070]; EEF1G (IP) [PMID 16169070]; EEF1A1 (IP) [PMID 16169070]